Kinetic measurements of one enzymatic reaction
Arabidopsis thaliana: (+)-abscisic acid 8'-hydroxylase (EC 1.14.14.137), CYP707A3 (Q9FH76). Source: Arabidopsis CYP707As encode (+)-abscisic acid 8'-hydroxylase, a key enzyme in the oxidative catabolism of abscisic acid (PMID 15064374).
  - forward direction; rate law Michaelis-Menten; recombinant; pH 7.25, 30 °C; Km(Abscisate) 1.3e-06 ± 3e-07 M, concentration(NADPH) 0.0001 M, concentration(unknown compound) 0.025 mg/ml, concentration(Abscisate) 1e-06 to 3.2e-05 M, kcat 0.25 s^-1

Reaction: H+ + NADPH + O2 + Abscisate <-> H2O + NADP+ + 8'-Hydroxyabscisate (SABIO-RK)